Curated chemical-gene interactions, Comparative Toxicogenomics Database
Organism: Rattus norvegicus

The compound results in increased expression of mRNA:
- A2m, Actn4, Adamts1, Adgrl4, Adora1, Anp32b, Anxa1, Anxa2, Anxa3, Aox1, Arpc1b, Bod1l1, Btg2, C1qb, C4b, Ccl2, Ccl6, Ccn1, Ccn2, Cd74, Cd93, Cdkn1b, Cebpd, Csnk1a1, Cyp1b1, Dcn, Dlx5, Emp1, Emp2, Enc1, Fcgr2b, Fn1, Fxyd5, Gabra6, Gadd45g, Gnat2, Gria3, Grifin, Heph, Hes1, Hgs, Hmgb2, Hmgcs2, Htra1, Icam2, Igfbp2, Klf6, Lama5, Lsr, Mgp, Mid1, Mmp14, Mras, Msn, Myc, Ncf1, Nefh, Nes, Nherf2, Nsf, Osgin1, Pf4, Pip4k2a, Pla1a, Podxl, Pter, Ptms, Rbm3, Rgcc, Ripk3, S100a6, S100a9, Sdc1, Serping1, Slc12a1, Smcp, Sult1a1, Syt8, Tgm2, Thbd, Tnfrsf1a, Tp53inp1, Tpr, Trip10, Tspo, Tubb6, Usp7, Vegfc, Vezt, Zfp36 (PMID 19395590)

The compound results in decreased expression of mRNA:
- Abcg2, Acot2, Add2, Alas2, Alpl, Bdh1, Cartpt, Cavin2, Clk1, Cpn1, Csrp2, Ddc, Egr1, Egr4, F11r, Fgfr2, Fxyd6, Gal, Gap43, Gchfr, Gucy1a1, Igf2, Kdm3a, Nr4a3, Plk2, Prph, Qdpr, Sgk1, Slc18a3, Slc38a2, Slc5a7, Slc6a4, Slc7a3, Slc7a5, Synpr, Syt17, Tnfrsf11b, Tppp3, Trhr (PMID 19395590)

The compound affects the expression of mRNA:
- Csf2rb, Gfap, Hspa1a, Klf4, Nr4a1, Tfap2b (PMID 19395590)

Compound: carbonyl sulfide (MeSH C010063)
